GRB7 (Homo sapiens): relations recorded in Comparative Toxicogenomics Database
Pathway Commons computed the links between genes from records about chemicals. Many just mean that two genes share a chemical or a treatment in the cited papers.

GRB7 has its expression controlled by IFNA1 [PMID 20370541]; IFNA13 [PMID 20370541]; TGFB1 [PMID 30165855].
GRB7 is affected by 17beta-estradiol [PMID 20106945, 30165855, 31614463]; 2,3,7,8-tetrachlorodibenzodioxine [PMID 20106945, 21215274, 21632981]; 9-cis-retinoic acid [PMID 15982314]; BKM120 [PMID 36139627]; Tanshinone I [PMID 15849732]; acrolein [PMID 32699268]; all-trans-4-oxoretinoic acid [PMID 15982314]; all-trans-retinoic acid [PMID 15982314, 33167477]; alpha-pinene [PMID 32699268]; benzo[a]pyrene [PMID 27901495]; beta-naphthoflavone [PMID 19737606]; bis(2-ethylhexyl) phthalate [PMID 31163220]; bisphenol A [PMID 25181051, 30903817]; caffeine [PMID 35688186]; calcitriol [PMID 16002434]; carmustine [PMID 15980968]; cyclosporin A [PMID 20106945, 25562108]; graphene oxide [PMID 33219560, 33219570]; isotretinoin [PMID 15982314]; leflunomide [PMID 28988120]; ozone [PMID 32699268]; paracetamol [PMID 29067470]; perfluorononanoic acid [PMID 32588087]; quinolin-8-ol [PMID 21632981]; silicon dioxide [PMID 25895662].
GRB7 is affected by sodium dodecyl sulfate [PMID 31734321]; sotorasib [PMID 36139627]; sunitinib [PMID 31533062]; trametinib [PMID 36139627]; triclosan [PMID 30510588]; volatile organic compound [PMID 32699268]; zearalenone [PMID 28965971]; zidovudine [PMID 20370541].